ATF1 (activating transcription factor 1)
Homo sapiens, CollecTRI2

Regulator class: DNA-binding transcription factor
Content: signed links from curated resources and from text mining of abstracts (ExTRI2); counts in brackets are statements of an increase or a decrease

Activated targets (72):
- SLC20A1 (solute carrier family 20 member 1): TRRUST, TFactS, DoRothEA_A (2 up, 0 down); PMID 11722845
- TGFB2 (transforming growth factor beta 2): ExTRI2, HTRI, TRRUST, TFactS, CytReg, GEREDB, DoRothEA_A (8 up, 0 down); PMID 11776974, 10567368
- NKD2 (NKD inhibitor of Wnt signaling pathway 2): ExTRI2; PMID 31204011
- HSPA4 (heat shock protein family A (Hsp70) member 4): ExTRI2; PMID 25312646
- NRAS (NRAS proto-oncogene, GTPase): ExTRI2 (2 up, 0 down); PMID 30026326, 31204011
- IGF1 (insulin like growth factor 1): ExTRI2; PMID 32667970
- IFNL1 (interferon lambda 1): ExTRI2; PMID 27527594
- FOS (Fos proto-oncogene, AP-1 transcription factor subunit): ExTRI2, TFactS, GEREDB, NTNU Curated (5 up, 0 down); PMID 15686494, 7494244, 7769693, 19581295, 9704883, 10723128
- HMOX1 (heme oxygenase 1): ExTRI2 (4 up, 0 down); PMID 22052915, 32667970, 32611235
- BAX (BCL2 associated X, apoptosis regulator): ExTRI2; PMID 22479460
- CCNA2 (cyclin A2): ExTRI2, NTNU Curated (4 up, 0 down); PMID 10683356, 7843287, 9268374
- NR1H2 (nuclear receptor subfamily 1 group H member 2): ExTRI2 (3 up, 0 down); PMID 22052915, 32667970
- ATP1A1 (ATPase Na+/K+ transporting subunit alpha 1): GEREDB; PMID 9016641, 7659506
- MET (MET proto-oncogene, receptor tyrosine kinase): ExTRI2; PMID 36275056
- CCND1 (cyclin D1): ExTRI2; PMID 33077976
- MAP1LC3B (microtubule associated protein 1 light chain 3 beta): TRRUST, DoRothEA_A (2 up, 0 down); PMID 20514020
- IL10 (interleukin 10): ExTRI2, TRRUST, SIGNOR, CytReg, DoRothEA_A (6 up, 0 down); PMID 10540320, 18690222
- CIITA (class II major histocompatibility complex transactivator): ExTRI2, TFactS, DoRothEA_A (2 up, 0 down); PMID 12391222
- PCSK1 (proprotein convertase subtilisin/kexin type 1): ExTRI2, TRRUST, TFactS, SIGNOR, DoRothEA_A (5 up, 0 down); PMID 8999965
- MCAM (melanoma cell adhesion molecule): ExTRI2; PMID 11642609, 15523674, 21147226
- PPARGC1A (PPARG coactivator 1 alpha): ExTRI2; PMID 36982859
- EEF2 (eukaryotic translation elongation factor 2): ExTRI2; PMID 9150427
- PPARG (peroxisome proliferator activated receptor gamma): ExTRI2, GEREDB (2 up, 0 down); PMID 17071615
- MITF (melanocyte inducing transcription factor): ExTRI2, TRRUST, GEREDB (6 up, 0 down); PMID 12966428, 20068147, 16766266, 33462743, 36275056
- DSE (dermatan sulfate epimerase): ExTRI2; PMID 9201233
- JUN (Jun proto-oncogene, AP-1 transcription factor subunit): ExTRI2, TFactS (4 up, 0 down); PMID 12414794
- YWHAZ (tyrosine 3-monooxygenase/tryptophan 5-monooxygenase activation protein zeta): ExTRI2; PMID 24690670
- MSX1 (msh homeobox 1): ExTRI2; PMID 33369218
- CGA (glycoprotein hormones, alpha polypeptide): TRRUST, TFactS, NTNU Curated, DoRothEA_A; PMID 10341006, 11014230
- STAT3 (signal transducer and activator of transcription 3): ExTRI2, TFactS; PMID 24727615
- UCP3 (uncoupling protein 3): ExTRI2, NTNU Curated (6 up, 0 down); PMID 18579531
- CHGA (chromogranin A): ExTRI2, TFactS; PMID 11014230
- ADIPOQ (adiponectin, C1Q and collagen domain containing): ExTRI2, GEREDB (2 up, 0 down); PMID 17071615
- MMP2 (matrix metallopeptidase 2): ExTRI2, GEREDB (4 up, 0 down); PMID 16306050, 35397606, 31420907, 11642609, 17721743, 15523674, 20726781
- NR4A3 (nuclear receptor subfamily 4 group A member 3): ExTRI2; PMID 15910281
- CFTR (CF transmembrane conductance regulator): ExTRI2, TRRUST, TFactS, GEREDB, NTNU Curated, DoRothEA_A (6 up, 0 down); PMID 10075672, 8943230
- VGF (VGF nerve growth factor inducible): ExTRI2; PMID 8756618
- TNF (tumor necrosis factor): TFactS, CytReg; PMID 11259437
- DUSP1 (dual specificity phosphatase 1): ExTRI2; PMID 20547488, 18690222, 24126911
- ENO1 (enolase 1): ExTRI2, GEREDB; PMID 15970516
- PCNA (proliferating cell nuclear antigen): ExTRI2, TFactS, GEREDB, NTNU Curated (4 up, 0 down); PMID 9883884, 7479004, 7528210, 10336433
- BCL2 (BCL2 apoptosis regulator): ExTRI2, HTRI, TRRUST, TFactS, DoRothEA_A (4 up, 0 down); PMID 10542244, 18199533, 28032861, 22479460
- FGFR1 (fibroblast growth factor receptor 1): NTNU Curated; PMID 9398163
- TGFBR2 (transforming growth factor beta receptor 2): ExTRI2, NTNU Curated (4 up, 0 down); PMID 9694866, 10567368
- TEAD1 (TEA domain transcription factor 1): ExTRI2; PMID 7642633
- BRAF (B-Raf proto-oncogene, serine/threonine kinase): ExTRI2 (2 up, 0 down); PMID 31204011, 30026326
- ATP6AP2 (ATPase H+ transporting accessory protein 2): ExTRI2; PMID 23734002
- CDH11 (cadherin 11): ExTRI2; PMID 24618420
- DAAM1 (dishevelled associated activator of morphogenesis 1): ExTRI2; PMID 31204011
- MAML2 (mastermind like transcriptional coactivator 2): ExTRI2; PMID 31204011
- ID1 (inhibitor of DNA binding 1): ExTRI2; PMID 31204011, 21147226
- NR4A2 (nuclear receptor subfamily 4 group A member 2): ExTRI2; PMID 15910281
- SST (somatostatin): ExTRI2, TFactS, GOA (3 up, 1 down); PMID 1655749, 10766345
- ZNF143 (zinc finger protein 143): ExTRI2; PMID 37158648
- MUC2 (mucin 2, oligomeric mucus/gel-forming): ExTRI2, TRRUST, NTNU Curated (3 up, 0 down); PMID 16227528
- STAT1 (signal transducer and activator of transcription 1): ExTRI2; PMID 31204011
- SLC22A8 (solute carrier family 22 member 8): ExTRI2, TRRUST, GEREDB (3 up, 0 down); PMID 16809478
- MEF2B (myocyte enhancer factor 2B): ExTRI2; PMID 17822438
- EGR1 (early growth response 1): ExTRI2, SIGNOR, NTNU Curated (4 up, 0 down); PMID 10391889
- NOX1 (NADPH oxidase 1): ExTRI2, GEREDB (19 up, 0 down); PMID 18638447, 15913451, 15491278, 21505267, 21327719, 17822438, 15710429, 20814013 and 2 more
- ABCA1 (ATP binding cassette subfamily A member 1): ExTRI2; PMID 32667970
- CEBPB (CCAAT enhancer binding protein beta): ExTRI2, NTNU Curated (3 up, 0 down); PMID 14593102, 17071615
- MYC (MYC proto-oncogene, bHLH transcription factor): ExTRI2; PMID 31204011
- BIRC2 (baculoviral IAP repeat containing 2): ExTRI2; PMID 31204011
- CEBPA (CCAAT enhancer binding protein alpha): ExTRI2, GEREDB (3 up, 0 down); PMID 17071615, 11682632
- LGALS4 (galectin 4): ExTRI2; PMID 20980392
- STAR (steroidogenic acute regulatory protein): ExTRI2; PMID 15550512, 23220124
- NR4A1 (nuclear receptor subfamily 4 group A member 1): ExTRI2; PMID 15910281
- TSHR (thyroid stimulating hormone receptor): ExTRI2; PMID 10770487
- MMP14 (matrix metallopeptidase 14): ExTRI2; PMID 17721743
- PDLIM7 (PDZ and LIM domain 7): ExTRI2, NTNU Curated (2 up, 0 down); PMID 20053736, 9445037, 11091852
- PTGS2 (prostaglandin-endoperoxide synthase 2): ExTRI2, TFactS, NTNU Curated (7 up, 0 down); PMID 11526505, 12164941, 15767259, 35245485, 11243876

Repressed targets (19):
- ACHE (acetylcholinesterase (Yt blood group)): ExTRI2; PMID 10869820
- CCAT1 (colon cancer associated transcript 1): ExTRI2; PMID 34274452
- CCNA1 (cyclin A1): TRRUST, TFactS, DoRothEA_A (0 up, 2 down); PMID 12044952
- DLK1 (delta like non-canonical Notch ligand 1): ExTRI2; PMID 17071615
- FTH1 (ferritin heavy chain 1): TRRUST, SIGNOR (1 up, 4 down); PMID 17565989
- FTMT (ferritin mitochondrial): GEREDB, NTNU Curated (0 up, 2 down); PMID 17565989, 20980392
- GSN (gelsolin): ExTRI2; PMID 12027462
- GSS (glutathione synthetase): ExTRI2; PMID 34179023
- GZMB (granzyme B): ExTRI2; PMID 16286245
- IFNG (interferon gamma): ExTRI2, CytReg, NTNU Curated (1 up, 1 down); PMID 18641343, 12836278, 16286245
- IL6 (interleukin 6): ExTRI2, TFactS, NTNU Curated; PMID 16424113, 19921094, 25312646
- NOS2 (nitric oxide synthase 2): ExTRI2, TFactS; PMID 32667970
- PAX6 (paired box 6): ExTRI2 (0 up, 2 down); PMID 31242772
- PVT1 (Pvt1 oncogene): ExTRI2; PMID 28728223, 34274452
- SH3RF1 (SH3 domain containing ring finger 1): ExTRI2, NTNU Curated (0 up, 3 down); PMID 12527906
- SOX1 (SRY-box transcription factor 1): ExTRI2; PMID 31242772
- SOX2 (SRY-box transcription factor 2): ExTRI2 (0 up, 4 down); PMID 31242772
- THBS1 (thrombospondin 1): ExTRI2, TFactS, NTNU Curated (0 up, 7 down); PMID 17409099
- UGT8 (UDP glycosyltransferase 8): HTRI, TFactS, DoRothEA_A; PMID 15229398

Targets with no sign in the literature, given a positive sign by the database's default rules (61):
- APP (amyloid beta precursor protein): ExTRI2; PMID 11014212
- AQP1 (aquaporin 1 (Colton blood group)): ExTRI2; PMID 31875565, 30723131
- AQP2 (aquaporin 2): ExTRI2; PMID 28298358
- AQP3 (aquaporin 3 (Gill blood group)): TFactS
- BRCA1 (BRCA1 DNA repair associated): TFactS
- CALCA (calcitonin related polypeptide alpha): TFactS
- CAT (catalase): GEREDB; PMID 9603992
- CCL5 (C-C motif chemokine ligand 5): TFactS
- CD8A (CD8 subunit alpha): TFactS
- COPA (coat protein complex I subunit alpha): TFactS
- CREB1 (cAMP responsive element binding protein 1): ExTRI2; PMID 8999953, 7687341
- CREBBP (CREB binding lysine acetyltransferase): NTNU Curated; PMID 11709699
- CXCL8 (C-X-C motif chemokine ligand 8): ExTRI2; PMID 20051107
- CYCS (cytochrome c, somatic): TFactS
- CYP11B1 (cytochrome P450 family 11 subfamily B member 1): TRRUST, TFactS, DoRothEA_A; PMID 11014212, 11196473
- CYP11B2 (cytochrome P450 family 11 subfamily B member 2): TRRUST, TFactS, DoRothEA_A; PMID 11196473
- DBH (dopamine beta-hydroxylase): ExTRI2; PMID 9011768
- EGFR (epidermal growth factor receptor): ExTRI2; PMID 31420907, 20726781
- ERBB2 (erb-b2 receptor tyrosine kinase 2): TRRUST, TFactS, DoRothEA_A; PMID 10698518
- FLT1 (fms related receptor tyrosine kinase 1): TRRUST, TFactS, DoRothEA_A; PMID 7499271
- FOSL1 (FOS like 1, AP-1 transcription factor subunit): ExTRI2, NTNU Curated; PMID 17082637, 15806162
- GABPA (GA binding protein transcription factor subunit alpha): TRRUST; PMID 10585419
- GDNF (glial cell derived neurotrophic factor): ExTRI2; PMID 9032345, 9016641
- GH2 (growth hormone 2): TFactS
- H4C14 (H4 clustered histone 14): HTRI; PMID 7779811
- HGH1 (HGH1 cochaperone): ExTRI2; PMID 8294429
- HK2 (hexokinase 2): TFactS
- HLA-G (major histocompatibility complex, class I, G): TFactS
- HSPA5 (heat shock protein family A (Hsp70) member 5): ExTRI2, TFactS, NTNU Curated; PMID 12871976
- ICAM1 (intercellular adhesion molecule 1): ExTRI2; PMID 35245485
- ID2 (inhibitor of DNA binding 2): TFactS
- IL1B (interleukin 1 beta): TFactS
- INHBA (inhibin subunit beta A): TFactS
- LDHA (lactate dehydrogenase A): TRRUST, TFactS, DoRothEA_A; PMID 9632793
- MAT1A (methionine adenosyltransferase 1A): ExTRI2; PMID 35992058
- MYH10 (myosin heavy chain 10): TFactS
- NT5E (5'-nucleotidase ecto): TFactS
- NTS (neurotensin): ExTRI2, TRRUST, TFactS, DoRothEA_A; PMID 7791794, 17077290
- PDHA2 (pyruvate dehydrogenase E1 subunit alpha 2): TFactS
- PEX2 (peroxisomal biogenesis factor 2): GEREDB; PMID 16603158
- PLAUR (plasminogen activator, urokinase receptor): TRRUST, TFactS, DoRothEA_A; PMID 12369939
- POLB (DNA polymerase beta): TFactS
- POLG2 (DNA polymerase gamma 2, accessory subunit): TFactS
- PPP3CA (protein phosphatase 3 catalytic subunit alpha): ExTRI2; PMID 21147226
- PTPA (protein phosphatase 2 phosphatase activator): TFactS
- RB1 (RB transcriptional corepressor 1): TFactS
- RHOA (ras homolog family member A): ExTRI2; PMID 12524425
- SLC19A1 (solute carrier family 19 member 1): TFactS
- SLC22A6 (solute carrier family 22 member 6): ExTRI2; PMID 35245485
- SOD2 (superoxide dismutase 2): ExTRI2; PMID 24727615
- SPRR3 (small proline rich protein 3): TFactS
- TAC1 (tachykinin precursor 1): TFactS
- TFAP2A (transcription factor AP-2 alpha): ExTRI2; PMID 21147226
- TFRC (transferrin receptor): TFactS
- TG (thyroglobulin): TFactS
- TH (tyrosine hydroxylase): ExTRI2, TRRUST, TFactS, GEREDB, NTNU Curated, DoRothEA_A; PMID 11108136
- TOP2A (DNA topoisomerase II alpha): TRRUST, TFactS, DoRothEA_A; PMID 12104051
- TRAF1 (TNF receptor associated factor 1): ExTRI2; PMID 24952347
- UBE2I (ubiquitin conjugating enzyme E2 I): TFactS
- USP7 (ubiquitin specific peptidase 7): TRRUST; PMID 7642633
- YY1 (YY1 transcription factor): TFactS
